CDC2: pathway-derived functional interactions
Reactome functional interaction network. Organism: Homo sapiens.

CDC2 is functionally linked, without direction, to [same complex, shared input] SFN.